(5R,7aS)-7a-methyl-1,5-dioxo-3,5,6,7-tetrahydro-2H-indene-4-carboxyl-CoA (cpd33026) in ModelSEED biochemistry

formula C32H42N7O19P3S, charge -4, mass 953.701; SMILES CC(C)(COP(=O)([O-])OP(=O)([O-])OC[C@H]1O[C@@H](n2cnc3c(N)ncnc32)[C@H](O)[C@@H]1OP(=O)([O-])[O-])[C@@H](O)C(=O)NCCC(=O)NCCSC(=O)C1=C2CCC(=O)[C@@]2(C)CCC1=O; InChIKey DSMYBMHDKFUSQW-MOQSZCTQSA-J

Synonyms: (7aS)-7a-methyl-1,5-dioxo-2,3,5,6,7,7a-hexahydro-1H-indene-carboxyl-CoA; HIEC-CoA(4-)

MetaCyc CPD-21413; ChEBI 167100

Formed in:
- NAD + (5R,7aS)-5-hydroxy-7a-methyl-1-oxo-3,5,6,7-tetrahydro-2H-indene-4-carboxyl-CoA <=> NADH + H+ + (5R,7aS)-7a-methyl-1,5-dioxo-3,5,6,7-tetrahydro-2H-indene-4-carboxyl-CoA (rxn44419)
Consumed in:
- H2O + (5R,7aS)-7a-methyl-1,5-dioxo-3,5,6,7-tetrahydro-2H-indene-4-carboxyl-CoA <=> H+ + (3R)-2-(2-carboxyethyl)-3-methyl-6-oxocyclohex-1-ene-1-carboxyl-CoA (rxn42102)